Reaction: syringate (MNXM12975) + a tetrahydrofolate (MNXM13027) = 3-O-methylgallate (MNXM2329)
Not balanced or not checked.
Compounds:
- syringate (MNXM12975; chebi:132111), C9H9O5, charge -1, SMILES COC1=CC(C(=O)[O-])=CC(OC)=C1O
- a tetrahydrofolate (MNXM13027; metacycM:THF-GLU-N), C19H21N7O5*, charge -1, SMILES [*]C(=O)CC[C@H](NC(=O)C1=CC=C(NC[C@H]2CNC3=C(N2)C(=O)NC(N)=N3)C=C1)C(=O)[O-]
- 3-O-methylgallate (MNXM2329; chebi:19950), C8H7O5, charge -1, SMILES COC1=CC(C(=O)[O-])=CC(O)=C1O

The same reaction in each source database:
- ModelSEED: Syringic acid + THF-GLU-N = 3-O-Methylgallate

Names: syringae O-demethylase

Source identifiers: ModelSEED rxn46565
MetaNetX MNXR186941
